Organism: Corynebacterium jeikeium (strain K411)

Sub-pathway: 1,4-dihydroxy-2-naphthoate from chorismate
Step 2 of 7: 2-succinyl-5-enolpyruvyl-6-hydroxy-3-cyclohexene-1-carboxylate synthase, gene menD (jk1868), UniProt Q4JT09, EC 2.2.1.9
  isochorismate + 2-oxoglutarate + H(+) = 5-enolpyruvoyl-6-hydroxy-2-succinyl-cyclohex-3-ene-1-carboxylate + CO2 [RHEA:25593]
  Cofactors: Mg(2+), Mn(2+), thiamine diphosphate
  Evidence for the pathway: by sequence model

Pathway: 1,4-dihydroxy-2-naphthoate biosynthesis (quinol/quinone metabolism) in Corynebacterium jeikeium (strain K411).
